SIRT2
Type: protein
Organism: Homo sapiens
Identifier: Q8IXJ6
Protein name: NAD-dependent protein deacetylase sirtuin-2

Targets:
- SIRT2 stabilizes MYC (indirect). PMID 23175188
- SIRT2 stabilizes MYCN (indirect). PMID 23175188
- SIRT2 down-regulates KAT2B by binding. PMID 12887892
- SIRT2 stabilizes PCK1 by deacetylation at Lys71, Lys70, Lys594. PMID 21726808
- SIRT2 up-regulates the activity of PGAM (protein family) by deacetylation. PMID 24786789
- SIRT2 up-regulates the activity of PGAM1 by deacetylation at Lys100. PMID 24786789
- SIRT2 up-regulates the activity of PGAM2 by deacetylation at Lys100. PMID 24786789
- SIRT2 down-regulates MYOD1 by deacetylation. PMID 12887892
- SIRT2 increases the expression of AFP by transcriptional regulation (indirect). PMID 14522900
- SIRT2 represses the expression of CDKN1A by transcriptional regulation (indirect). PMID 14522900
- SIRT2 represses the expression of NEDD4 by transcriptional regulation (indirect). PMID 23175188